Ehf: innate immunity interactions
Curated in InnateDB. Organism: Mus musculus.

- Tlr11 interacts with Ehf (transcriptional regulation; Tlr11 dna). electrophoretic mobility supershift assay, epithelial cell of lung, lung, PMID 19801549; chromatin immunoprecipitation assays, epithelial cell of lung, lung, PMID 19801549